Ortholog: gibberellin 13-/12alpha-oxidase
KEGG ortholog K20662
Symbol: CYP714A2
EC: 1.14.-.-

Genes in model organisms
  Arabidopsis thaliana (thale cress): CYP714A2
